EHF (ETS homologous factor)
Homo sapiens, CollecTRI

Content: signed transcription factor to target gene interactions collected from curated and text-mined resources

Activated targets (3):
- RUVBL1 (RuvB like AAA ATPase 1): ExTRI, NTNU curated; PMID 21617703
- TNFRSF10B (TNF receptor superfamily member 10b): GEREDB, GOA; PMID 17027647
- SPRR1B (small proline rich protein 1B): ExTRI, GEREDB, SIGNOR, TRRUST; PMID 12682075

Repressed targets (2):
- DCDC2 (doublecortin domain containing 2): ExTRI, SIGNOR, TRRUST; PMID 22733135
- MMP1 (matrix metallopeptidase 1): ExTRI, GEREDB; PMID 12444029

Targets with no sign in the literature, counted as activated by default (8):
- CASP3 (caspase 3): ExTRI; PMID 18037958
- CDKN2A (cyclin dependent kinase inhibitor 2A): ExTRI; PMID 17627613
- COL2A1 (collagen type II alpha 1 chain): ExTRI; PMID 18044710
- HLA-DRB1 (major histocompatibility complex, class II, DR beta 1): ExTRI; PMID 17027647
- IL1B (interleukin 1 beta): ExTRI; PMID 18044710
- IL6 (interleukin 6): CytReg; PMID 27732936
- LYZ (lysozyme): ExTRI; PMID 17905856
- MAPK1 (mitogen-activated protein kinase 1): ExTRI; PMID 17627613
